Organism: Saccharomyces cerevisiae S288C
Assembly: Heterodimer

Components:
- glutathione (CHEBI:16856), 1 copy
- di-mu-sulfido-diiron(2+) (CHEBI:33737), 1 copy
- BOL2 (BolA-like protein 2, UniProt P53082), 1 copy
- GRX3 (Monothiol glutaredoxin-3, UniProt Q03835), 1 copy

Evidence: physical interaction evidence used in manual assertion (ECO:0000353); intact:EBI-25647502
References: PMID 32910989, PMID 19715344, PMID 27951647

Complex: BOL2-GRX3 iron-sulfur cluster assembly complex
Complex Portal accession: CPX-6864
Also called: BOL2-GRX3 Fe-S cluster assembly complex; FRA2-GRX3 complex; Class II iron-sulfur assembly complex, BOL2-GRX3; Monothiol iron-sulfur assembly complex, BOL2-GRX3

Reversibly binds [Fe2-S2] clusters and appears to play a role in Fe-S cluster assembly and trafficking, and in transferring an intact [Fe2-S2] cluster to an apo acceptor protein. Active in the nucleo-cytoplasmic compartments.

Properties: [2Fe-2S]-bridged heterocomplex with GRX3 providing two Cys ligands from the Cys-Gly-Phe-Ser (CGSF) active site and one glutathione molecule. BOL2 provides an invariant His which serves as a cluster ligand.

Gene Ontology: cytoplasm (GO:0005737); iron-sulfur cluster assembly complex (GO:1990229); iron-sulfur cluster assembly (GO:0016226); nucleus (GO:0005634); intracellular iron ion homeostasis (GO:0006879)